Equation: holo-[peptidyl-carrier protein] + L-arginine + ATP = L-arginyl-[peptidyl-carrier protein] + AMP + diphosphate
Left side:
- holo-[peptidyl-carrier protein]: GENERIC:11480; reactive part O-(pantetheine-4'-phosphoryl)-L-serine residue (CHEBI:64479)
- L-arginine [L-argininium(1+)]: CHEBI:32682; formula C6H15N4O2, charge 1; SMILES NC(=[NH2+])NCCC[C@H]([NH3+])C(=O)[O-]
- ATP [ATP(4−)]: CHEBI:30616; formula C10H12N5O13P3, charge -4; SMILES Nc1ncnc2c1ncn2[C@@H]1O[C@H](COP(=O)([O-])OP(=O)([O-])OP(=O)([O-])[O-])[C@@H](O)[C@H]1O
Right side:
- L-arginyl-[peptidyl-carrier protein]: GENERIC:15940; reactive part O-[S-(L-arginyl)pantetheine-4'-phosphoryl]serine residue (CHEBI:144966)
- AMP [adenosine 5'-monophosphate(2−)]: CHEBI:456215; formula C10H12N5O7P, charge -2; SMILES Nc1ncnc2c1ncn2[C@@H]1O[C@H](COP(=O)([O-])[O-])[C@@H](O)[C@H]1O
- diphosphate [diphosphate(3−)]: CHEBI:33019; formula HO7P2, charge -3; SMILES O=P([O-])([O-])OP(=O)([O-])O
Reaction SMILES (left to right): *N[C@@H](COP(=O)([O-])OCC(C)(C)[C@@H](O)C(=O)NCCC(=O)NCCS)C(*)=O.NC(=[NH2+])NCCC[C@H]([NH3+])C(=O)[O-].NC1=NC=NC2=C1N=CN2[C@@H]1O[C@H](COP(=O)([O-])OP(=O)([O-])OP(=O)([O-])[O-])[C@@H](O)[C@H]1O>>*N[C@@H](COP(=O)([O-])OCC(C)(C)[C@@H](O)C(=O)NCCC(=O)NCCSC(=O)[C@@H]([NH3+])CCCNC(N)=[NH2+])C(*)=O.NC1=NC=NC2=C1N=CN2[C@@H]1O[C@H](COP(=O)([O-])[O-])[C@@H](O)[C@H]1O.O=P([O-])([O-])OP(=O)([O-])O
Status: approved, chemically balanced.

Enzymes curated in Swiss-Prot (1 proteins, 1 organisms):
- Vibrio anguillarum (Listonella anguillarum): vabF (Q0E7C4; physiological direction left-to-right; curator inference; PMID:17159203)

Literature: PMID:17159203

Enzyme classification: EC 6.2.1.63, L-arginine--[L-arginyl-carrier protein] ligase
Cross-references: MetaCyc RXN-19500; KEGG R12573
Comment: Multi-step reaction: RHEA:62496 and RHEA:62500
Rhea entry RHEA:62492.
